Organism: Homo sapiens

Regulation collected from pathway and interaction resources:
CSNK2A1 (Casein kinase II subunit alpha) activates [this gene product] [HPRD, PhosphoPoint, PhosphoSite, SIGNOR, iPTMnet; PMID 14527438]
Signalling regulators without a cited paper, each activates [this gene product]: CREB1, FOS, FXYD2, JUN, NFE2L2 [Wang]
AR (Androgen receptor) regulates transcription of [this gene product] [HTRIdb; PMID 20610535]
FOXP3 (Forkhead box protein P3) regulates transcription of [this gene product] [HTRIdb; PMID 20554955]
STAT6 (Signal transducer and activator of transcription 6) regulates transcription of [this gene product] [PAZAR; PMID 21828071]
Phosphorylation at Ser79 by CSNK2A1 [HPRD, KEA, SIGNOR; PMID 14527438]
Binding partners, no direction known: APP [HPRD, SPIKE; PMID 12057765, 16189514]; CEP126 [HPRD, Lit-BM-17, SPIKE; PMID 16169070, 21900206, 17145710]; COPS6 [HPRD, SPIKE; PMID 16169070]; EEF1G [HPRD, SPIKE; PMID 16169070]; GIT1 [HPRD, Lit-BM-17, SPIKE; PMID 16169070, 21900206]; GPRASP1 [HPRD, SPIKE; PMID 16169070]; HAP1 [HPRD, Lit-BM-17, SPIKE; PMID 16169070, 21900206, 16713569]; LRIF1 [HPRD, SPIKE; PMID 16169070]; MED31 [HPRD, SPIKE; PMID 16169070]; SETDB1 [HPRD, SPIKE; PMID 16169070]

Intercellular roles and location: intracellular, receptor, transmembrane

Target: HMOX2
Identifier: P30519
Protein name: Heme oxygenase 2